Possible Homo sapiens genes, matched automatically to the figure's text: SCRIB, FOS, MMP1

Caption: Model of oncogene cooperation in malignant rasV12, scrib−/− tumors. The functional readout of JNK activation is determined by the status of the cooperating Ras signaling pathway. Loss of the apical–basal polarity in clones of imaginal epithelium lacking scribble function causes elimination of mutant cells through JNK-dependent apoptosis, possibly involving the transcriptional activation of hid (X Luo, D Bohmann and H Jasper, unpublished observation). Simultaneously, JNK stimulates actin cytoskeleton rearrangements. A third effect of JNK is the destabilization of the tissue environment and the basement membrane by mmp1 activation. Other, yet to be identified downstream targets of JNK may contribute to the development of malignancy. Survival signals delivered by activation of Ras/Raf/ERK signaling in scribble clones counteract apoptosis, enabling other JNK effectors to promote cell mobilization and invasion to ectopic sites. Multiple JNK functions require the Fos transcription factor.
Paper: JNK- and Fos-regulated Mmp1 expression cooperates with Ras to induce invasive tumors in Drosophila. Mirka Uhlirova, et al. EMBO J. 2006 Nov 15;25(22):5294-5304. PMC1636619, F8
Pathway figure: Oncogene cooperation in malignant rasV12, scrib−/− tumors
